Organism: Vibrio parahaemolyticus RIMD 2210633
Source: RegPrecise 3
Regulator type: Transcription factor
Regulation mode: repressor (activator)
Size: 9 genes in 7 operons
Method: comparative genomics reconstruction; positions are relative to the first gene's start codon

Regulated operons:
- fabA. Sites: AACTGGTTTGTCTAGTA at -85 (score 4.2); TACTGATCGGAGTTGTT at -70 (score 3.4). Genes: fabA (VP1591): 3-hydroxydecanoyl-[acyl-carrier-protein] dehydratase (EC 4.2.1.60).
- fadI-fadJ. Site: ATCAGGTCAGACCTCTT at -34 (score 5.7). Genes: fadI (VP2209): 3-ketoacyl-CoA thiolase (EC 2.3.1.16); fadJ (VP2208): Enoyl-CoA hydratase (EC 4.2.1.17).
- fadH. Site: GTCTGGTCAGACCATGA at -48 (score 4.3). Genes: fadH (VP2151): 2,4-dienoyl-CoA reductase [NADPH] (EC 1.3.1.34).
- VC2105. Site: TACAGATCTGACCAGTT at -57 (score 4.5). Genes: VC2105 (VP0834): Thioesterase/thiol ester dehydrase-isomerase.
- fadE2. Site: AACTGGTTAGACCTCTT at -67 (score 5.9). Genes: fadE2 (VP2289): Acyl-CoA dehydrogenase, short-chain specific (EC 1.3.99.2).
- plsB. Site: AAAAGGTTTGACCAGTT at -158 (score 4.6). Genes: plsB (VP2947): Glycerol-3-phosphate acyltransferase (EC 2.3.1.15).
- fadB-fadA. Site: TACTGGTCAAACCAGAA at -115 (score 5.2). Genes: fadB (VP0030): Enoyl-CoA hydratase (EC 4.2.1.17); fadA (VP0029): 3-ketoacyl-CoA thiolase (EC 2.3.1.16).

Regulon: FadR regulon
Biological process: Fatty acid degradation
Effector: Palmitoyl-CoA; Oleoyl-CoA
Regulator family: GntR/Others
Regulator locus tag: VP2071
Regulog: FadR - Vibrionales
